Organism: Homo sapiens
EC: 2.1.1.359, 2.1.1.-
Location: Nucleus (Probable); Chromosome (Probable)
General function: Involved in histone-lysine N-methyltransferase activity
Specific function: Histone methyltransferase that methylates 'Lys-36' of histone H3. H3 'Lys-36' methylation represents a specific tag for epigenetic transcriptional activation. Probably plays a role in chromatin structure modulation during elongation via its interaction with hyperphosphorylated POLR2A. Binds DNA at promoters. May also act as a transcription activator that binds to promoters. Binds to the promoters of adenovirus 12 E1A gene in case of infection, possibly leading to regulate its expression.
Domains: SET (PF00856), WW (PF00397), SRI (PF08236)

Reactions:
S-Adenosylmethionine + L-lysine-[histone] = S-Adenosylhomocysteine + N(6)-methyl-L-lysine-[histone] (experimental data)
Protein lysine + S-Adenosylmethionine = Protein N6-methyl-L-lysine + S-Adenosylhomocysteine (experimental data; R03875)
S-Adenosylmethionine + Protein N6-methyl-L-lysine = S-Adenosylhomocysteine + Protein N6,N6-dimethyl-L-lysine (experimental data; R04866)
S-Adenosylmethionine + Protein N6,N6-dimethyl-L-lysine = S-Adenosylhomocysteine + Protein N6,N6,N6-trimethyl-L-lysine (experimental data; R04867)

Associated metabolites:
S-Adenosylmethionine; S-Adenosylhomocysteine; L-Lysine

Pathways:
Lysine degradation (map00310)

Gene Ontology:
Biological process: regulation of transcription, DNA-dependent; transcription, DNA-dependent; angiogenesis; forebrain development; neural tube closure; stem cell development; cell migration involved in vasculogenesis; coronary vasculature morphogenesis; embryonic cranial skeleton morphogenesis; embryonic placenta morphogenesis; histone H3-K36 methylation; mesoderm morphogenesis; morphogenesis of a branching structure; peptidyl-lysine trimethylation; pericardium development
Cellular component: nucleus; chromosome
Component: organelle; membrane-bounded organelle; intracellular membrane-bounded organelle; nucleus; non-membrane-bounded organelle; intracellular non-membrane-bounded organelle; chromosome
Function: ion binding; cation binding; metal ion binding; binding; catalytic activity; transition metal ion binding; transferase activity; protein binding; oxidoreductase activity; transferase activity, transferring one-carbon groups; methyltransferase activity; protein methyltransferase activity; protein-lysine n-methyltransferase activity; histone-lysine n-methyltransferase activity
Molecular function: oxidoreductase activity; DNA binding; histone-lysine N-methyltransferase activity; transition metal ion binding
Process: metabolic process; biological regulation; regulation of biological process; regulation of metabolic process; regulation of macromolecule metabolic process; regulation of gene expression; regulation of transcription; regulation of transcription, dna-dependent; oxidation reduction

References:
PMID 14702039, PMID 15489334, PMID 18669648, PMID 19690332, PMID 15302935, PMID 17081983, PMID 19413330, PMID 12168954, PMID 17974005, PMID 18220336, PMID 11042152, PMID 16641997, PMID 11214970, PMID 16118227, PMID 16314571, PMID 11461154, PMID 9700202, PMID 10958656

Protein: Histone-lysine N-methyltransferase SETD2 (gene SETD2, UniProt Q9BYW2, HMDBP09035, locus 3p21.31); also called HIF-1, HIP-1, Huntingtin yeast partner B, Huntingtin-interacting protein 1, Huntingtin-interacting protein B, Lysine N-methyltransferase 3A, SET domain-containing protein 2, hSET2, p231HBP